Calcium Chloride
Homo sapiens, Comparative Toxicogenomics Database, MeSH D002122

Calcium Chloride results in increased expression of protein:
- APOC3, ATP5PF, BAG4, BICD2, CLEC3B, CMTM6, COL8A1, COPS3, CST3, DDX39B, EHD2, FYN, GIT1, GPHRB, IFT27, LASP1, MAPK3, NT5C, NXN, POTEKP, PSEN2, RECK, SHC1 (PMID 25824407)
- S100A8, S100A9 (PMID 17214633)
- PPID (PMID 18614807)

Calcium Chloride results in decreased expression of protein:
- CCT6A, CLIC3, CTHRC1, DCN, HTRA1, LRRFIP1, POSTN, RAD50, STAT6, TGFB1 (PMID 25824407)

Calcium Chloride results in increased expression of mRNA:
- ALPL, BGLAP, COL1A1 (PMID 25824407)
- S100A8, S100A9 (PMID 17214633)
- PPID (PMID 18614807)

Calcium Chloride results in increased activity of protein:
- CASR (PMID 16316325)
- CEBPA (PMID 17214633)
- KLK8 (PMID 16800733)

Interactions in context:
- Calcium Chloride inhibits the reaction [CALM3 protein binds to and results in decreased activity of UBE3B protein] (PMID 28003368)
- Calcium Chloride promotes the reaction [Calcium results in increased phosphorylation of CASR protein] (PMID 17376781)
- aspalathin inhibits the reaction [[F5 protein co-treated with F10 protein co-treated with Calcium Chloride] results in increased metabolism of F2 protein] (PMID 25325928)
- [F5 protein co-treated with F10 protein co-treated with Calcium Chloride] results in increased metabolism of F2 protein (PMID 25325928)
- nothofagin inhibits the reaction [[F5 protein co-treated with F10 protein co-treated with Calcium Chloride] results in increased metabolism of F2 protein] (PMID 25325928)
- [F11 protein co-treated with Calcium Chloride] results in increased activity of F9 protein (PMID 6604052)
- Calcium Chloride promotes the reaction [2-tert-butylhydroquinone results in increased expression of HMOX1 mRNA] (PMID 21443188)
- Calcium Chloride promotes the reaction [ITIH1 protein binds to TNFAIP6 protein] (PMID 16768462)
- Calcium Chloride promotes the reaction [ITIH2 protein binds to TNFAIP6 protein] (PMID 16768462)
- Calcium Chloride inhibits the reaction [2,3-dihydroxybenzoic acid results in decreased activity of MMP2 protein] (PMID 10086886)
- Calcium Chloride inhibits the reaction [Deferoxamine results in decreased activity of MMP2 protein] (PMID 10086886)
- Calcium Chloride inhibits the reaction [Ferrichrome results in decreased activity of MMP2 protein] (PMID 10086886)
- Calcium Chloride inhibits the reaction [rhodotorulic acid results in decreased activity of MMP2 protein] (PMID 10086886)
- Calcium Chloride promotes the reaction [PON1 protein results in increased hydrolysis of Paraoxon] (PMID 16052486)
- Calcium Chloride binds to and affects the folding of S100A13 protein (PMID 16766622)
- [Calcium Chloride co-treated with cuprous chloride] binds to and affects the folding of S100A13 protein (PMID 16766622)
- Calcium Chloride inhibits the reaction [lipopolysaccharide, E coli O55-B5 results in increased secretion of TNF protein] (PMID 36416909)

Effects on cell and tissue processes:
- Calcium Chloride results in increased cell population proliferation, in Prostate, Cell Line, Tumor (PMID 1661414)
- Calcium Chloride results in increased cell population proliferation, in Fibroblasts, Cells, Cultured (PMID 1661414)
- Calcium Chloride results in increased positive regulation of ATPase-coupled calcium transmembrane transporter activity (PMID 28721440)
- Phosphatidylserines promotes the reaction [Calcium Chloride results in increased positive regulation of ATPase-coupled calcium transmembrane transporter activity] (PMID 28721440)
- Calcium Chloride inhibits the reaction [Zinc Oxide results in increased positive regulation of cell death], in Lung, Epithelial Cells, Cell Line, Tumor (PMID 26354379)
- Calcium Chloride results in increased positive regulation of keratinocyte differentiation, in Keratinocytes, Cells, Cultured (PMID 27869817)
- [Calcium Chloride results in increased positive regulation of keratinocyte differentiation] inhibits the reaction [6-formylindolo(3,2-b)carbazole results in increased expression of CYP1A1], in Keratinocytes, Cells, Cultured (PMID 27869817)
- [Calcium Chloride results in increased positive regulation of keratinocyte differentiation] promotes the reaction [9,10-Dimethyl-1,2-benzanthracene results in increased expression of CYP1A1], in Keratinocytes, Cells, Cultured (PMID 27869817)
- [Calcium Chloride results in increased positive regulation of keratinocyte differentiation] which affects the susceptibility to 6-formylindolo(3,2-b)carbazole, in Keratinocytes, Cells, Cultured (PMID 27869817)
- [[Calcium Chloride results in increased positive regulation of keratinocyte differentiation] which affects the susceptibility to 6-formylindolo(3,2-b)carbazole] which results in decreased expression of IL33, in Keratinocytes, Cells, Cultured (PMID 27869817)
- [[Calcium Chloride results in increased positive regulation of keratinocyte differentiation] which affects the susceptibility to 6-formylindolo(3,2-b)carbazole] which results in increased expression of FLG, in Keratinocytes, Cells, Cultured (PMID 27869817)
- [[Calcium Chloride results in increased positive regulation of keratinocyte differentiation] which affects the susceptibility to 6-formylindolo(3,2-b)carbazole] which results in increased expression of TSLP, in Keratinocytes, Cells, Cultured (PMID 27869817)
- [Calcium Chloride results in increased positive regulation of keratinocyte differentiation] which affects the susceptibility to 9,10-Dimethyl-1,2-benzanthracene, in Keratinocytes, Cells, Cultured (PMID 27869817)
- [[Calcium Chloride results in increased positive regulation of keratinocyte differentiation] which affects the susceptibility to 9,10-Dimethyl-1,2-benzanthracene] which results in decreased expression of IL33, in Keratinocytes, Cells, Cultured (PMID 27869817)
- [[Calcium Chloride results in increased positive regulation of keratinocyte differentiation] which affects the susceptibility to 9,10-Dimethyl-1,2-benzanthracene] which results in decreased expression of TSLP, in Keratinocytes, Cells, Cultured (PMID 27869817)
- [[Calcium Chloride results in increased positive regulation of keratinocyte differentiation] which affects the susceptibility to 9,10-Dimethyl-1,2-benzanthracene] which results in increased expression of FLG, in Keratinocytes, Cells, Cultured (PMID 27869817)
- Calcium Chloride affects regulation of blood pressure, in Cardiovascular System (PMID 9624322)
